An enzyme

[Reaction]
  [collagen]-(5R)-5-O-[alpha-D-glucosyl-(1->2)-beta-D-galactosyl]-5-hydroxy-L-lysine + H2O = D-glucose + [collagen]-(5R)-5-O-(beta-D-galactosyl)-5-hydroxy-L-lysine

[Reactions in KEGG]
  Protein alpha-D-glucosyl-1,2-beta-D-galactosyl-L-hydroxylysine + H2O <=> D-Glucose + Protein beta-D-galactosyl-L-hydroxylysine (R04503)

[Substrates]
  [collagen]-(5R)-5-O-[alpha-D-glucosyl-(1->2)-beta-D-galactosyl]-5-hydroxy-L-lysine; H2O

[Products]
  D-glucose; [collagen]-(5R)-5-O-(beta-D-galactosyl)-5-hydroxy-L-lysine

The enzyme described above: protein-glucosylgalactosylhydroxylysine glucosidase
EC 3.2.1.107
Class: Hydrolases > Glycosylases > Glycosidases, i.e. enzymes that hydrolyse O- and S-glycosyl compounds
Systematic name: [collagen]-(5R)-5-O-[alpha-D-glucosyl-(1->2)-beta-D-galactosyl]-5-hydroxy-L-lysine glucohydrolase
Also called: PGGHG (gene name); 2-O-alpha-D-glucopyranosyl-5-O-alpha-D-galactopyranosylhydroxy-L-lysine glucohydrolase; protein-alpha-D-glucosyl-1,2-beta-D-galactosyl-L-hydroxylysine glucohydrolase; protein-alpha-D-glucosyl-(1->2)-beta-D-galactosyl-L-hydroxylysine glucohydrolase

[Comment]
  The enzyme specifically hydrolyses glucose from alpha-D-glucosyl-(1->2)-beta-D-galactosyl disaccharide units that are linked to hydroxylysine residues of collagen and collagen-like proteins. Acetylation of the epsilon-amino group of the glycosylated hydroxylysine abolishes activity.

[Orthologs]
  protein-glucosylgalactosylhydroxylysine glucosidase (PGGHG, ATHL1, K22078): human PGGHG

[History]
  EC 3.2.1.107 created 1984

[References]
  Hamazaki H and Hotta K. Purification and characterization of an alpha-glucosidase specific for hydroxylysine-linked disaccharide of collagen. J Biol Chem 254:9682-7 (1979) PMID:385589
  Hamazaki H and Hotta K. Enzymatic hydrolysis of disaccharide unit of collagen. Isolation of 2-O-alpha-D-glucopyranosyl-O-beta-D-galactopyranosyl-hydroxylysine glucohydrolase from rat spleens. Eur J Biochem 111:587-91 (1980) PMID:7460918
  Sternberg M and Spiro RG. Studies on the catabolism of the hydroxylysine-linked disaccharide units of basement membranes and collagens. Isolation and characterization of a rat kidney alpha-glucosidase of high specificity. J Biol Chem 254:10329-36 (1979) PMID:385599
  Hamazaki H and Hamazaki MH. Catalytic site of human protein-glucosylgalactosylhydroxylysine glucosidase: Three crucial carboxyl residues were determined by cloning and site-directed mutagenesis. Biochem Biophys Res Commun 469:357-62 (2016) PMID:26682924
